Cleavage and polyadenylation specificity factor complex
Organism: Schizosaccharomyces pombe 972h-
Complex Portal accession: CPX-26583
Also called: CPSF complex

Endonuclease complex required for mRNA 3' end processing to form a defined 3' end of the transcribed RNA. The complex cleaves pre-mRNAs, adds a polyadenylate tail, and triggers transcription termination. The 3' end of mature mRNAs is generated by a site-specific endonucleolytic cleavage of an internal phosphodiester bond of the primary transcript by YSH1. The upstream cleavage product generated is then polyadenylated by PAP1 to form a 50-90 adenosine tail at its 3-prime hydroxyl end, which is required for nuclear export, translation, and stability of mRNA. The downstream cleavage product is rapidly degraded. Cleavage and polyadenylation cycles are regulated by phosphorylation/dephosphorylation.

Gene Ontology: mRNA cleavage and polyadenylation specificity factor complex (GO:0005847); termination of RNA polymerase II transcription, poly(A)-coupled (GO:0030846); nucleus (GO:0005634); ATP binding (GO:0005524); protein serine/threonine phosphatase activity (GO:0004722); RNA endonuclease activity, producing 3'-phosphomonoesters (GO:0016892)

Components:
1. ysh1 (Endoribonuclease ysh1, UniProt O13794)
2. ssu72 (RNA polymerase II subunit A C-terminal domain phosphatase ssu72, UniProt O42868)
3. ctf1 (Cleavage and termination factor 1, UniProt O43040)
4. SPCC74.02c (Cleavage and polyadenylation factor complex subunit C74.02c, UniProt O74535)
5. cft1 (Protein cft1, UniProt O74733)
6. cft2 (Cleavage factor two protein 2, UniProt O74740)
7. dis2 (Serine/threonine-protein phosphatase PP1-1, UniProt P13681)
8. pta1 (mRNA cleavage and polyadenylation specificity factor complex subunit pta1, UniProt Q10222)
9. pla1 (Poly(A) polymerase pla1, UniProt Q10295)
10. SPAC824.04 (Uncharacterized WD repeat-containing protein C824.04, UniProt Q9UT39)
11. yth1 (mRNA 3'-end-processing protein yth1, UniProt Q9UTD1)
12. pfs2 (Polyadenylation factor subunit 2, UniProt Q9UTN4)

EC: 3.6.1.10, 3.1.27, 2.7.7.19, 3.1.3.16
Rhea reactions: RHEA:47004, RHEA:20629, RHEA:11332
Evidence: biological system reconstruction evidence based on inference from background scientific knowledge used in manual assertion (ECO:0005547)
References: PMID 33711009, PMID 24945319